Relations of Homo sapiens CALML3 in Comparative Toxicogenomics Database, through Pathway Commons
Gene-to-gene relations here were derived automatically, often by joining two papers through a shared chemical. They need not mean that one gene acts on the other.

CALML3 has its expression controlled by TGFB1 [PMID 30165855].
CALML3 is affected by 17beta-estradiol [PMID 30165855]; 2-palmitoylglycerol [PMID 37199045]; Arsenic [PMID 32525701]; arsenite(3-) [PMID 23974009]; benzo[a]pyrene [PMID 27901495]; cadmium atom [PMID 29741670]; calcitriol [PMID 26485663]; hydroquinone [PMID 31256213]; isotretinoin [PMID 20436886]; simvastatin [PMID 17428261]; valproic acid [PMID 29154799].